Tetrahydrofolate interconversion in Streptococcus pneumoniae serotype 4 (strain ATCC BAA-334 / TIGR4)

Class: One-carbon metabolism

Member: Formate--tetrahydrofolate ligase, gene fhs (SP_1229), UniProt Q97QI2, EC 6.3.4.3
  (6S)-5,6,7,8-tetrahydrofolate + formate + ATP = (6R)-10-formyltetrahydrofolate + ADP + phosphate [RHEA:20221]
  Evidence for the pathway: by sequence model
Member: Bifunctional protein FolD, gene folD (SP_0825), UniProt Q97RI9, EC 1.5.1.5, 3.5.4.9
  (6R)-5,10-methylene-5,6,7,8-tetrahydrofolate + NADP(+) = (6R)-5,10-methenyltetrahydrofolate + NADPH [RHEA:22812]
  (6R)-5,10-methenyltetrahydrofolate + H2O = (6R)-10-formyltetrahydrofolate + H(+) [RHEA:23700]
  Evidence for the pathway: by sequence model
Member: Serine hydroxymethyltransferase, gene glyA (SP_1024), UniProt Q97R16, EC 2.1.2.1
  (6R)-5,10-methylene-5,6,7,8-tetrahydrofolate + glycine + H2O = (6S)-5,6,7,8-tetrahydrofolate + L-serine [RHEA:15481]
  Cofactors: pyridoxal 5'-phosphate
  Location: Cytoplasm
  Evidence for the pathway: by sequence model
